PROM1 (Homo sapiens): relations recorded in PhosphoSitePlus

PROM1 has its phosphorylation controlled by FYN [PMID 19296573, 23312004, 24882578, 26029999, 27251275, 32201384]; SRC [PMID 19296573, 23312004, 24882578, 26029999, 27251275, 32201384].